N(7)-methylguanine-tRNA biosynthesis in Actinobacillus succinogenes (strain ATCC 55618 / DSM 22257 / CCUG 43843 / 130Z)

Class: tRNA modification

Member: tRNA (guanine-N(7)-)-methyltransferase, gene trmB (Asuc_0539), UniProt A6VLR7, EC 2.1.1.33
  guanosine(46) in tRNA + S-adenosyl-L-methionine = N(7)-methylguanosine(46) in tRNA + S-adenosyl-L-homocysteine [RHEA:42708]
  Function: Catalyzes the formation of N(7)-methylguanine at position 46 (m7G46) in tRNA.
  Evidence for the pathway: by sequence model
